Heart Failure, Right-Sided
Organism: Homo sapiens
Source: DisGeNet, disease

Members (98):
- ACACA, ACE, ACLY, ADIPOQ, ADRA2C, ADRB1, ADRB3, AGT, AGTR1, ALB, APCS, APOC1, ATP1A3, ATP2A1, ATP2A2, AVP, AVPR2, CAT, CCN2, CFD, CIDEA, CRP, CS, CSF2, CSF3, CXCL2, CYBB, EDN1, EDNRA, EDNRB, ELOVL6, EPHX2, FASN, FBLN5, GATM, GCG, GDF15, GHRL, GPX4, GRK2, GSK3B, HIF1A, HMOX1, HSPB1, HTR2B, IFNG, IL1B, IL6, INS, ITGB1
- KAT8, MAP2K7, MSTN, NFE2L2, NOS2, NOS3, NOX1, NOX4, NPPA, NPPB, NPR1, NR3C2, NRG1, NRIP1, OLR1, PCK1, PDPK1, PEBP1, PIK3CG, PLAT, POMC, PON1, PPARG, PPARGC1A, PPP1R1A, PRKAR2B, PRL, PTGS1, PTGS2, PTH, RAC1, RBP4, REN, RETN, SERPINE1, SIRT1, SLC9A1, SOD1, SOD2, SOD3, TNF, TNFRSF1A, TNNT2, UCN2, UCP1, VEGFA, VWF, XDH